MNXR107797: S-adenosyl-L-methionine:bergaptol O-methyltransferase

Reaction: S-adenosyl-L-homocysteine + bergapten = S-adenosyl-L-methionine + bergaptol
Mass and charge balanced.
Compounds:
- S-adenosyl-L-homocysteine (MNXM1102167; chebi:57856), C14H20N6O5S, charge 0, SMILES NC1=NC=NC2=C1N=CN2[C@@H]1O[C@H](CSCC[C@H]([NH3+])C(=O)[O-])[C@@H](O)[C@H]1O
- bergapten (MNXM4481; chebi:18293), C12H8O4, charge 0, SMILES COC1=C2C=COC2=CC2=C1C=CC(=O)O2
- S-adenosyl-L-methionine (MNXM1363767; chebi:59789), C15H23N6O5S, charge 1, SMILES C[S+](CC[C@H]([NH3+])C(=O)[O-])C[C@H]1O[C@@H](N2C=NC3=C2N=CN=C3N)[C@H](O)[C@@H]1O
- bergaptol (MNXM3925; chebi:77728), C11H5O4, charge -1, SMILES O=C1C=CC2=C(C=C3OC=CC3=C2[O-])O1
EC numbers: 2.1.1.69 (5-hydroxyfuranocoumarin 5-O-methyltransferase)

The same reaction in each source database:
- KEGG R02882 (S-adenosyl-L-methionine:bergaptol O-methyltransferase): S-Adenosyl-L-methionine + Bergaptol <=> S-Adenosyl-L-homocysteine + Bergapten
- MetaCyc 2.1.1.69-RXN: S-adenosyl-L-methionine + bergaptol => H+ + bergapten + S-adenosyl-L-homocysteine
- Rhea 11808: bergaptol + S-adenosyl-L-methionine = bergapten + S-adenosyl-L-homocysteine
- ModelSEED rxn02068 (S-Adenosyl-L-methionine:bergaptol O-methyltransferase; 5-hydroxyfuranocoumarin 5-O-methyltransferase; BMT; R02882; S-adenosyl-L-methionine:5-hydroxyfuranocoumarin 5-O-methyltransferase; S-adenosyl-L-methionine:5-hydroxyfurocoumarin 5-O-methyltransferase; S-adenosyl-L-methionine:bergaptol O-methyltransferase; bergaptol 5-O-methyltransferase; bergaptol O-methyltransferase; bergaptol methyltransferase; furanocoumarin 5-O-methyltransferase; furanocoumarin 5-methyltransferase): S-Adenosyl-L-methionine + Bergaptol = S-Adenosyl-homocysteine + Bergapten
